MNXR117111: 5-chloro-5-deoxy-D-ribose-1-dehydrogenase

Reaction: 5-chloro-5-deoxy-D-ribono-gamma-lactone (MNXM10293) + NADH (MNXM10) + H(+) (MNXM1) = 5-chloro-5-deoxy-D-ribose (MNXM10294) + NAD(+) (MNXM8)
Mass and charge balanced.
Compounds:
- 5-chloro-5-deoxy-D-ribono-gamma-lactone (MNXM10293; metacycM:CPD-12672), C5H7ClO4, charge 0, SMILES O=C1OC(CCl)[C@@H](O)[C@H]1O
- NADH (MNXM10; chebi:57945), C21H27N7O14P2, charge -2, SMILES NC(=O)C1=CN([C@@H]2O[C@H](COP(=O)([O-])OP(=O)([O-])OC[C@H]3O[C@@H](N4C=NC5=C4N=CN=C5N)[C@H](O)[C@@H]3O)[C@@H](O)[C@H]2O)C=CC1
- H(+) (MNXM1; mnx:PROTON), H, charge 1, SMILES [H+]
- 5-chloro-5-deoxy-D-ribose (MNXM10294; metacycM:CPD-12671), C5H9ClO4, charge 0, SMILES O=C[C@H](O)[C@H](O)[C@H](O)CCl
- NAD(+) (MNXM8; chebi:57540), C21H26N7O14P2, charge -1, SMILES NC(=O)C1=CC=C[N+]([C@@H]2O[C@H](COP(=O)([O-])OP(=O)([O-])OC[C@H]3O[C@@H](N4C=NC5=C4N=CN=C5N)[C@H](O)[C@@H]3O)[C@@H](O)[C@H]2O)=C1

The same reaction in each source database:
- MetaCyc RXN-11712: 5-chloro-5-deoxy-D-ribose + NAD+ => 5-chloro-5-deoxy-D-ribono-gamma-lactone + NADH + H+
- ModelSEED rxn22070 (5-chloro-5-deoxy-D-ribose-1-dehydrogenase; RXN-11712.c): NAD + 5-chloro-5-deoxy-D-ribose = NADH + H+ + 5-chloro-5-deoxy-D-ribono-gamma-lactone
